Caption: Formation of 2-, 4-, and 16-hydroxylation pathway estrogen metabolites from parent estrogens. The current serum estrogen metabolite assay measures 15 of the 17 metabolites pictured. 4-Hydroxyestradiol and 16β-Hydroxyestrone (in light gray) are not measured with the current assay due to very low abundance in circulation.
Paper: Serum Estrogens and Estrogen Metabolites and Endometrial Cancer Risk among Postmenopausal Women. Louise A. Brinton, et al. Cancer Epidemiol Biomarkers Prev. ;25(7):1081-1089. PMC4930692, Figure 1
Pathway figure: Formation of 2-, 4-, and 16-hydroxylation pathway estrogen metabolites from parent estrogens
